GINsim logical model, repository ozlembahar/devo-logic: Inputs-reduced


Species
- Hh: levels 0-1; fixed
- Patched: symbol Ptc; levels 0-1. In the embryo, the distribution of Hh is regulated by the receptor Patched (Ptc).  In the absence of Hh binding, Ptc suppresses the function of Smoothened (Smo) (Taipale et al., 2002).  ﻿Although Ptc represses gsb expression in row 4 cells, this regulatory interaction is absent in row 5 cells and both genes are expressed.  ﻿Although Ptc represses gsbexpression in row 4 cells, this regulatory interaction is absent in row 5 cells and both genes are expressed (Fig. 4). The ability of cells in row 5 to express gsb, in spite of the presence of Ptc, enables these cells to assume row 5 rather than ro
- Smo: levels 0-1
- Pka: levels 0-1
- Ci: symbol Ci_act; levels 0-1. Cubitus interruptus (Ci) is the downstream transcription factor of Hh signalling (Hosono et al., 2003).  Ci exists in an activatory and an inhbitory forms.  Th node Ci here represents the activatory form. Hh signalling prmotes promotes the development of VM and FB via Ci (Azpiazu et al., 1996 ; Reichmann et al.,1998).
- Ci: symbol Ci_rep; levels 0-1. Cubitus interruptus (Ci) is the downstream transcription factor of Hh signalling (Hosono et al., 2003).  Ci exists in an activatory and an inhbitory forms.  Th node Ci here represents the activatory form. Hh signalling prmotes promotes the development of VM and FB via Ci (Azpiazu et al., 1996 ; Reichmann et al.,1998).
- Wg: levels 0-1; fixed
- Fz: levels 0-1
- Arm: levels 0-1
- Pan: levels 0-1
- Epidermal growth factor receptor: symbol Egfr; levels 0-1. DER (Drosophila Epidermal growth factor Receptor homolog), has been shown to fulfill multiple roles during  development. In the embryo, it plays a role in the establishment of ventral ectodermal fates and differentiation of the midline glial cells (Raz and Shilo, 1991, 1992), Malpighian tubule development (Baumann and Skaer, 1993), germ-band retraction, and head development (Schejter and Shilo, 1989; Clifford and Schiipbach 1990).  During imaginal disc development, DER was shown to be essential for the proliferation of disc cells (Clifford and  Schfpbach, 1990), vein and bristle formation in t
- Rolled or MAPK, dpERK: symbol Rl; levels 0-1. Rolled (RL) is essential to the proper functioning of the RAS signalling pathway. After phosphorylation by  DSOR1 and translocation in the nucleus, RL phosphorylates PNT, enabling it to activate pathway target genes.   Cells with a loss of function in rolled, as expected, produce the same cell-death phenotype as seen in an EGF loss of function [43]
- Pointed: symbol Pnt; levels 0-1
- pGro: levels 0-1
- Gro: levels 0-1
- wg: levels 0-1
- en: levels 0-1
- hh: levels 0-1
- vnd: levels 0-1. ﻿We find that in vnd embryos, intermediate column markers are ectopically expressed in the ventral column. Ind is detected in both ventral and intermediate column neuroectoderm (Fig. 3B; Table 1) and neuroblasts (Fig. 3E; Table 1), although because some ventral neuroblasts do not form in vnd embryos, the intermediate column neu- roblasts often shift to a more ventral position (Fig. 3E). The intermediate column marker Huckebein is also de- tected in both the ventral and intermediate columns of row 3 neuroectoderm (Fig. 3H; Table 1) and neuroblasts (13% in the ventral column; n = 311 hemisegment
- ind: levels 0-1
- msh: levels 0-1. ﻿where the msh domain is patterned due to repression of dpp  ﻿Strong repression of ind in dorsal neuro- ectodermal cells near the epidermal source of Dpp relieves Ind-dependent repression ofmsh in adorsal-most stripe ofneuroectodermal cells. Con- sistent with these genetic findings, biochemical studies have identified SEs mediating BMP re- pression in cis-regulatory modules (CRMs) of the msh versus ind genes. Mad/Med/Shn complexes bind with higher affinity to an SE site in the ind CRM than to those in the msh CRM (37). This difference in binding affinities is relevant in vivo because replacing
- Glial: levels 0-1
- Neural: levels 0-1

Logical rules
- Patched: level 1 if not Hh; otherwise 0
   inputs: Hh (inhibits)
   PMID 12192414
- Smo: level 1 if not Ptc; otherwise 0
   inputs: Patched (inhibits)
- Pka: level 1 if not Smo; otherwise 0
   inputs: Smo (inhibits)
- Ci (Ci_act): level 1 if Smo and not en; otherwise 0
   inputs: Smo (activates), en (inhibits)
   PMID 8985186, PMID 9435291
- Ci (Ci_rep): level 1 if Pka and not en; otherwise 0
   inputs: Pka (activates), en (inhibits)
   PMID 8985186, PMID 9435291
- Fz: level 1 if Wg; otherwise 0
   inputs: Wg (activates)
- Arm: level 1 if Fz; otherwise 0
   inputs: Fz (activates)
- Pan: level 1 if Arm; otherwise 0
   inputs: Arm (activates)
- Rolled or MAPK, dpERK: level 1 if Egfr; otherwise 0
   inputs: Epidermal growth factor receptor (activates)
   PMID 16600911
- Pointed: level 1 if Rl; otherwise 0
   inputs: Rolled or MAPK, dpERK (activates)
- pGro: level 1 if Rl or pGro; otherwise 0
   inputs: pGro (activates), Rolled or MAPK, dpERK (activates)
- Gro: level 1 if not pGro; otherwise 0
   inputs: pGro (inhibits)
- wg: level 1 if Ci_act and not Ci_rep; otherwise 0
   inputs: Ci (Ci_act) (activates), Ci (Ci_rep) (inhibits)
- en: level 1 if Pan; otherwise 0
   inputs: Pan (activates)
- hh: level 1 if en and not Ci_rep; otherwise 0
   inputs: Ci (Ci_rep) (inhibits), en (activates)
- vnd: level 1 if Pnt and not ind; otherwise 0
   inputs: Pointed (activates), ind (inhibits)
- ind: level 1 if not vnd and not Gro; otherwise 0
   inputs: Gro (inhibits), vnd (inhibits)
- msh: level 1 if not vnd and not ind; otherwise 0
   inputs: vnd (inhibits), ind (inhibits)
- Glial: level 1 if msh and (en or wg); otherwise 0
   inputs: wg (activates), msh (activates), en (activates)
- Neural: level 1 if (vnd or ind or msh) and (wg or en); otherwise 0
   inputs: wg (activates), vnd (activates), ind (activates), msh (activates), en (activates)